Caption: One-carbon unit production in P. carbinolicus. One-carbon units carried by tetrahydrofolate (THF) derive from serine, producing glycine. In the absence of the glycine cleavage complex, excess glycine might be deaminated to glyoxalate by aminotransferases using pyridoxal-5′-phosphate (PLPO). Fusion of two glyoxalate molecules by glyoxalate carboligase, rearrangement to hydroxypyruvate with the aid of glutathione (GT), and amination would regenerate serine. An alternative pathway involving phosphorylation allows hydroxypyruvate to enter glycolysis to be catabolized.
Paper: The genome of Pelobacter carbinolicus reveals surprising metabolic capabilities and physiological features. Muktak Aklujkar, et al. BMC Genomics. 2012;13:690-690. PMC3543383, Figure 11
Pathway figure: One-carbon unit production in P
